Relations of Homo sapiens RNU6-4P in Comparative Toxicogenomics Database, through Pathway Commons

RNU6-4P is affected by bisphenol A [PMID 33476716].